A drug

Properties:
* Formula: C18H15ClN2O6S2
* Exact mass: 454.0060
* Mol weight: 454.91

Efficacy:
* Antihypertensive, Endothelin receptor type A antagonist

Targets:
* EDNRA

Pathways of the targets:
* Neuroactive ligand-receptor interaction (hsa04080)
* Vascular smooth muscle contraction (hsa04270)

Class:
* Cardiovascular agent
* DG01502  Endothelin receptor antagonist

The drug described above: Sitaxentan (USAN/INN)
KEGG drug D07171

Classification:
* Anatomical Therapeutic Chemical (ATC) classification > C CARDIOVASCULAR SYSTEM > C02 ANTIHYPERTENSIVES > C02K OTHER ANTIHYPERTENSIVES > C02KX Antihypertensives for pulmonary arterial hypertension > C02KX03 Sitaxentan
* Drug groups > Cardiovascular agent > DG01502  Endothelin receptor antagonist > DG00267  Sitaxentan
* Target-based classification of drugs > G Protein-coupled receptors > Rhodopsin family > Endothelin > EDNRA

Comment:
* ATC code: C02KX03
* Chemical structure group: DG00267

Cross-references:
* CAS: 184036-34-8
* PubChem: 51091510
* LigandBox: D07171
